# TDRKH
Organism: Homo sapiens

Complexes listed under this subunit:
- TDRKH x2 [PDB; PDB:5j39, PDB:6b57]